Effects of PPARB/D in type 2 diabetes mellitus
PPARβ/δ: A Key Therapeutic Target in Metabolic Disorders. Xavier Palomer, et al. Int J Mol Sci. 2018 Mar;19(3):913. PMC5877774, F3

Effects of PPARβ/δ in type 2 diabetes mellitus. This figure depicts the effects of PPARβ/δ ligands in adipose tissue, skeletal muscle, the liver and pancreatic β cells that contribute to the attenuation of type 2 diabetes mellitus. In adipose tissue, PPARβ/δ activation switches macrophage polarization towards the anti-inflammatory M2 phenotype and prevents IL-6-induced insulin resistance by inhibiting STAT3. In skeletal muscle, PPARβ/δ ligands induce FA oxidation, reducing their availability for the synthesis of deleterious complex lipids involved in inflammation and prevent endoplasmic reticulum (ER) stress by activating AMPK. PPARβ/δ activation in hepatocytes blocks the effects of IL-6 by inhibiting the STAT3 pathway through several mechanisms and increasing FGF21 levels. PPARβ/δ activators promote the beneficial effects of GLP-1 in the pancreas and enhance GSIS.ER, endoplasmic reticulum; FA, fatty acid; GLP-1, glucagon-like peptide 1; GSIS, glucose-stimulated insulin secretion; IL-6, interleukin 6; STAT3, signal transducer and activator of transcription 3. Blue arrow: increases. Red arrow: decreases.

Text mining of the figure suggests these Mus musculus genes: fa, Stat3, Fgf21
